butylphen
Oryctolagus cuniculus, Comparative Toxicogenomics Database, MeSH C006862

Interactions in context:
- UGT1A7 protein results in increased glucuronidation of butylphen (PMID 9264550)
